Ror2 (MGI:MGI:1347521)
Organism: Mus musculus
Type: Gene Ontology causal activity model

Annotated activities:
- Ror2 has Wnt-protein binding; input Wnt5a [PMID 18606138]
- Ror2 has frizzled binding; input Fzd6 [PMID 18606138]
- Ror2 acts causally upstream of or within embryonic genitalia morphogenesis [PMID 14745966]
- Ror2 acts causally upstream of or within cartilage condensation (occurs in cranium) [PMID 14745966]
- Ror2 acts causally upstream of or within cell fate commitment [PMID 20660756]
- Ror2 acts causally upstream of or within somitogenesis [PMID 14745966]
- Ror2 acts causally upstream of or within BMP signaling pathway [PMID 20660756]
- Ror2 acts causally upstream of or within Wnt signaling pathway, calcium modulating pathway [PMID 12839624]
- Ror2 acts causally upstream of or within cartilage condensation (occurs in Meckel's cartilage) [PMID 14745966]
- Ror2 acts causally upstream of or within SMAD protein signal transduction [PMID 20660756]
- Ror2 acts causally upstream of or within JNK cascade [PMID 12839624]
- Ror2 acts causally upstream of or within inner ear morphogenesis [PMID 18606138]
- Ror2 acts causally upstream of or within smoothened signaling pathway [PMID 20660756]
- Ror2 acts causally upstream of or within Wnt signaling pathway, planar cell polarity pathway [PMID 18606138]
- Ror2 acts causally upstream of or within cell differentiation (occurs in forelimb bud; results in acquisition of features of chondrocyte) [PMID 14745966]
- Ror2 acts causally upstream of or within cartilage condensation (occurs in maxilla) [PMID 14745966]
- Ror2 acts causally upstream of or within embryonic digit morphogenesis [PMID 20660756]
- Ror2 acts causally upstream of or within negative regulation of canonical Wnt signaling pathway [PMID 16602827]
- Ror2 acts causally upstream of or within skeletal system development [PMID 10700181]
- Ror2 acts causally upstream of or within cartilage condensation (occurs in nasal capsule) [PMID 14745966]
- Ror2 acts causally upstream of or within regulation of canonical Wnt signaling pathway [PMID 20660756]
- Ror2 has protein binding; input Cthrc1 [PMID 18606138]
- Ror2 has protein binding; input Wnt5a [PMID 12839624]
- Ror2 has protein binding; input Fzd2 [PMID 12839624]
- Ror2 has transmembrane receptor protein tyrosine kinase activity [PMID 10231392]
Other statements:
- Ror2 (located in plasma membrane) [PMID 10231392]